RHEA:65348: 7alpha-hydroxy-3-oxochol-4-en-24-oyl-CoA = 3-oxochol-4,6-dien-24-oyl-CoA + H2O

Left side:
- 7alpha-hydroxy-3-oxochol-4-en-24-oyl-CoA [7α-hydroxy-3-oxochol-4-en-24-oyl-CoA(4−)]: CHEBI:140636; formula C45H66N7O19P3S, charge -4; SMILES C[C@H](CCC(=O)SCCNC(=O)CCNC(=O)[C@H](O)C(C)(C)COP(=O)([O-])OP(=O)([O-])OC[C@H]1O[C@@H](n2cnc3c(N)ncnc32)[C@H](O)[C@@H]1OP(=O)([O-])[O-])[C@H]1CC[C@H]2[C@@H]3[C@H](O)CC4=CC(=O)CC[C@]4(C)[C@H]3CC[C@]12C
Right side:
- 3-oxochol-4,6-dien-24-oyl-CoA [3-oxochol-4,6-dien-24-oyl-CoA(4−)]: CHEBI:140634; formula C45H64N7O18P3S, charge -4; SMILES C[C@H](CCC(=O)SCCNC(=O)CCNC(=O)[C@H](O)C(C)(C)COP(=O)([O-])OP(=O)([O-])OC[C@H]1O[C@@H](n2cnc3c(N)ncnc32)[C@H](O)[C@@H]1OP(=O)([O-])[O-])[C@H]1CC[C@H]2[C@@H]3C=CC4=CC(=O)CC[C@]4(C)[C@H]3CC[C@]12C
- H2O [water]: CHEBI:15377; formula H2O, charge 0; SMILES O
Reaction SMILES (left to right): [H][C@]12CC[C@]3(C)[C@@]([H])([C@]([H])(C)CCC(=O)SCCNC(=O)CCNC(=O)[C@H](O)C(C)(C)COP(=O)([O-])OP(=O)([O-])OC[C@H]4O[C@@H](N5C=NC6=C5N=CN=C6N)[C@H](O)[C@@H]4OP(=O)([O-])[O-])CC[C@@]3([H])[C@]1([H])[C@H](O)CC1=CC(=O)CC[C@@]12C>>[H][C@@]12/C=C\C3=CC(=O)CC[C@]3(C)[C@@]1([H])CC[C@@]1(C)[C@@]2([H])CC[C@]1([H])[C@]([H])(C)CCC(=O)SCCNC(=O)CCNC(=O)[C@H](O)C(C)(C)COP(=O)([O-])OP(=O)([O-])OC[C@H]1O[C@@H](N2C=NC3=C2N=CN=C3N)[C@H](O)[C@@H]1OP(=O)([O-])[O-].[H]O[H]
Status: approved, chemically balanced.
Cross-references: MetaCyc RXN-17401

Enzymes curated in Swiss-Prot (1 proteins, 1 organisms):
- Clostridium scindens (strain JCM 10418 / VPI 12708): baiE, Bile acid 7alpha-dehydratase (P19412; physiological direction left-to-right; curator inference; PMID:8808760)

Literature: PMID:26650892
